Relations of Homo sapiens ITFG1-AS1 in Comparative Toxicogenomics Database, through Pathway Commons

ITFG1-AS1 is affected by rotenone [PMID 29955902].